Model of the cellular responses to ER stresses in yeast
Mitogen-activated Protein Kinase Stimulation of Ca2+ Signaling Is Required for Survival of Endoplasmic Reticulum Stress in Yeast. Myriam Bonilla, et al. Mol Biol Cell. 2003 Oct;14(10):4296-4305. PMC207020, F7

Model of the cellular responses to ER stresses in yeast. ER stress can induce the UPR involving Ire1 (1), cell cycle delay at G2/M involving Swe1 (2), a cell death pathway (3), and the cell integrity MAP kinase cascade involving Pkc1 and Mpk1, which stimulates the Cch1-Mid1 Ca2+ channel and calcineurin signaling (4). Calcineurin and Mpk1 also antagonize cell death and Pkc1 regulates transcription of genes encoding ribosomal subunits and other phenomena known as the arrest of secretion response (ASR).

Possible Homo sapiens genes, matched automatically to the figure's text: PPP3R1, PPP3CC, PPP3R2, PPP3CA, PPP3CB
